Polyphosphate kinase (gene PPK, UniProt B9KCQ6, HMDBP14030); also called ATP-polyphosphate phosphotransferase, Polyphosphoric acid kinase

Organism: Campylobacter lari RM2100
EC: 2.7.4.1
Specific function: Catalyzes the reversible transfer of the terminal phosphate of ATP to form a long-chain polyphosphate (polyP).
Domains: PP_kinase (PF02503), PP_kinase_C (PF13090), PP_kinase_C_1 (PF17941), PP_kinase_N (PF13089)

Associated metabolites:
Phosphohistidine

Pathways:
Oxidative phosphorylation (map00190); RNA degradation (map03018)

Gene Ontology:
Biological process: polyphosphate biosynthetic process
Cellular component: polyphosphate kinase complex
Molecular function: metal ion binding; ATP binding; polyphosphate kinase activity

References:
PMID 18713059